Reaction: diphosphate (MNXM11) + AMP (MNXM728294) + L-Pyrrolysyl-tRNA(Pyl) (MNXM741592) = ATP (MNXM3) + L-pyrrolysine (MNXM739964) + a tRNAPyl (MNXM96121)
Not balanced or not checked.
Compounds:
- diphosphate (MNXM11; chebi:33019), HO7P2, charge -3, SMILES [H]OP(=O)([O-])OP(=O)([O-])[O-]
- AMP (MNXM728294; chebi:456215), C10H12N5O7P, charge -2, SMILES NC1=NC=NC2=C1N=CN2[C@@H]1O[C@H](COP(=O)([O-])[O-])[C@@H](O)[C@H]1O
- L-Pyrrolysyl-tRNA(Pyl) (MNXM741592; chebi:80870), C27H44N3O18P2*3, charge 0, SMILES [*][C@@H]1O[C@H](COP(=O)(O)O[C@H]2[C@@H](O)[C@H]([*])O[C@@H]2COP(=O)(O)O[C@H]2[C@@H](O)[C@H]([*])O[C@@H]2CO)[C@@H](OC(=O)[C@@H](N)CCCCNC(=O)[C@@H]2N=CC[C@H]2C)[C@H]1O
- ATP (MNXM3; chebi:30616), C10H12N5O13P3, charge -4, SMILES NC1=NC=NC2=C1N=CN2[C@@H]1O[C@H](COP(=O)([O-])OP(=O)([O-])OP(=O)([O-])[O-])[C@@H](O)[C@H]1O
- L-pyrrolysine (MNXM739964; chebi:58499), C12H21N3O3, charge 0, SMILES C[C@@H]1CC=N[C@H]1C(=O)NCCCC[C@H]([NH3+])C(=O)[O-]
- a tRNAPyl (MNXM96121; metacycM:PYL-tRNA), C28H34N11O21P3*, charge -3, SMILES [*]OP(=O)([O-])OC[C@H]1O[C@@H](N2C=CC(N)=NC2=O)[C@H](O)[C@@H]1OP(=O)([O-])OC[C@H]1O[C@@H](N2C=CC(N)=NC2=O)[C@H](O)[C@@H]1OP(=O)([O-])OC[C@H]1O[C@@H](N2C=NC3=C(N)N=CN=C32)[C@H](O)[C@@H]1O

The same reaction in each source database:
- KEGG: ATP + L-Pyrrolysine + tRNA(Pyl) <=> AMP + Diphosphate + L-Pyrrolysyl-tRNA(Pyl)

Names: L-pyrrolysine:tRNA(Pyl) ligase (AMP-forming); pyrrolysine--tRNA(Pyl) ligase
EC numbers: 6.1.1.26 (pyrrolysine--tRNA(Pyl) ligase)
Source identifiers: KEGG R08578
MetaNetX MNXR150341
